Reaction: H2 (MNXM1108018) [side 1] + MK-8 (MNXM1370053) [side 2] = Menaquinol 8 (MNXM1368769) [side 2]
Mass and charge balanced. Transport between compartments.
Compounds:
- H2 (MNXM1108018; chebi:18276), H2, charge 0, SMILES [H][H]
- MK-8 (MNXM1370053; chebi:205208), C51H72O2, charge 0, SMILES CC(C)=CCCC(C)=CCCC(C)=CCCC(C)=CCCC(C)=CCCC(C)=CCCC(C)=CCCC(C)=CCC1=C(C)C(=O)C2=C(C=CC=C2)C1=O
- Menaquinol 8 (MNXM1368769; biggM:mql8), C51H74O2, charge 0, SMILES CC(C)=CCCC(C)=CCCC(C)=CCCC(C)=CCCC(C)=CCCC(C)=CCCC(C)=CCCC(C)=CCC1=C(O)C2=C(C=CC=C2)C(O)=C1C

The same reaction in each source database:
- BiGG: Menaquinone 8 [cytosol] + Hydrogen [periplasm] = Menaquinol 8 [cytosol]

Names: Hydrogenase (menaquinole, no proton translocation) (periplasm)

Source identifiers: BiGG HYD4pp
MetaNetX MNXR100756
